Candidate Homo sapiens genes, from OCR of the figure and alias matching: TNF, CYLD, MLKL, TRADD, FADD

Caption: TNF-induced programmed cell death pathways. Cell death is induced by various stimuli that are recognized by specific sensors. These receptors recruit the complex I protein platform (TRADD, RIP1, TRAF2, and cIAP1/2), activating the inflammatory response and survival. Deubiquitination of RIP1 induces complex II (FADD and caspase-8), activating the apoptotic pathway. Inhibition of caspase-8 and increase of RIP3 expression induces complex IIb (necrosome), activating the necroptotic pathway. TNF receptor 1 (TNFR1); TNFR-associated death domain (TRADD); receptor-interacting interacting protein 1 (RIP1); receptor-interacting interacting protein (RIP3); TNFR-associated factor 2 (TRAF2); inhibitor of apoptosis proteins 1 and 2 (cIAP1/2); linear ubiquitin chain assembly complex (LUBAC); Lys63-linked polyubiquitination (Lys63-Ub); LUBAC; TAB-transforming growth factor-activated kinase 1 (TAK1); cylindromatosis (CYLD); Fas-associated protein with a death domain (FADD); mixed lineage kinase domain-like (MLKL); Dynamin-related protein (Drp1); dendritic cells (DCs); Damage-Associated Molecular Patterns (DAMPS).
Paper: Apoptosis, Necrosis, and Necroptosis in the Gut and Intestinal Homeostasis. Anna Negroni, et al. Mediators Inflamm. 2015;2015:250762. PMC4592906, F2
Pathway figure: TNF-induced programmed cell death pathways
